# Transferred to 2.4.3.9
EC 2.4.99.9
Class: Transferases > Glycosyltransferases > Transferring other glycosyl groups

Comment
  Transferred entry: lactosylceramide alpha-2,3-sialyltransferase. Now EC 2.4.3.9, lactosylceramide alpha-2,3-sialyltransferase

History
  EC 2.4.99.9 created 1984, modified 1986, deleted 2022
